L-ascorbate degradation in Escherichia coli O7:K1 (strain IAI39 / ExPEC)

Class: Cofactor degradation

Sub-pathway: D-xylulose 5-phosphate from L-ascorbate
Step 1 of 4: Probable L-ascorbate-6-phosphate lactonase UlaG, gene ulaG (ECIAI39_4657), UniProt B7NTP8, EC 3.1.1.-
  L-ascorbate 6-phosphate + H2O = 3-dehydro-L-gulonate 6-phosphate [RHEA:28803]
  Cofactors: a divalent metal cation
  Location: Cytoplasm
  Function: Probably catalyzes the hydrolysis of L-ascorbate-6-P into 3-keto-L-gulonate-6-P. Is essential for L-ascorbate utilization under anaerobic conditions.
  Evidence for the pathway: by sequence model
Step 2 of 4: 3-keto-L-gulonate-6-phosphate decarboxylase UlaD, gene ulaD (ECIAI39_4661), UniProt B7NTQ2, EC 4.1.1.85
  3-dehydro-L-gulonate 6-phosphate + H(+) = L-xylulose 5-phosphate + CO2 [RHEA:14353]
  Cofactors: Mg(2+)
  Evidence for the pathway: by sequence model
Step 3 of 4: L-ribulose-5-phosphate 3-epimerase UlaE, gene ulaE (ECIAI39_4662), UniProt B7NTQ3, EC 5.1.3.22
  L-ribulose 5-phosphate = L-xylulose 5-phosphate [RHEA:18497]
  Evidence for the pathway: by sequence model
Step 4 of 4: L-ribulose-5-phosphate 4-epimerase UlaF, gene ulaF (ECIAI39_4663), UniProt B7NTQ4, EC 5.1.3.4
  L-ribulose 5-phosphate = D-xylulose 5-phosphate [RHEA:22368]
  Cofactors: Zn(2+)
  Function: Catalyzes the isomerization of L-ribulose 5-phosphate to D-xylulose 5-phosphate. Is involved in the anaerobic L-ascorbate utilization.
  Evidence for the pathway: by sequence model
